Reaction: 25-hydroxypentacosanoate = pentacosanoic acid
Not balanced or not checked.
Compounds:
- 25-hydroxypentacosanoate (MNXM481849; seedM:cpd29019)
- pentacosanoic acid (MNXM73142; chebi:39420), C25H50O2, charge 0, SMILES CCCCCCCCCCCCCCCCCCCCCCCCC(=O)O

The same reaction in each source database:
- ModelSEED: pentacosanoate = 25-hydroxypentacosanoate

Names: RXNQT-4230.c

Source identifiers: ModelSEED rxn37843
MetaNetX MNXR182490
